metal transporter CNNM
KEGG ortholog K16302
Symbol: CNNM

[Diseases]
* Jalili syndrome (H01015)
* Hypomagnesemia (H01210)

[Functional classification]
* KEGG Orthology (KO) > Brite Hierarchies > Protein families: signaling and cellular processes > Transporters
* Transporters > Other transporters > Pores ion channels

[Genes in model organisms]
* Homo sapiens (human): CNNM4, CNNM3, CNNM1, CNNM2
* Mus musculus (house mouse): Cnnm1, Cnnm3, Cnnm2, Cnnm4
* Drosophila melanogaster (fruit fly): uex
* Caenorhabditis elegans (nematode): cnnm-4, cnnm-3, cnnm-1, cnnm-2
* Saccharomyces cerevisiae (budding yeast): MAM3
* Arabidopsis thaliana (thale cress): AT1G03270, AT1G47330, AT2G14520, AT4G14230, AT4G14240, AT4G33700, AT5G52790
* Rattus norvegicus (rat): Cnnm2, Cnnm3, Cnnm1, Cnnm4
* Danio rerio (zebrafish): cnnm4b, cnnm3, cnnm4a, cnnm2a, cnnm1, cnnm2b
* Schizosaccharomyces pombe (fission yeast): mam301
* Oryza sativa japonica (Japanese rice): 4331466, 4333703, 4338701

[Cross-references]
* TC: 1.A.112.1

[References]
* Chen YS et al. The cyclic nucleotide-binding homology domain of the integral membrane protein CNNM mediates dimerization and is required for Mg(2+) efflux activity. J Biol Chem 293:19998-20007 (2018) doi:10.1074/jbc.RA118.005672
* Wang CY et al. Molecular cloning and characterization of a novel gene family of four ancient conserved domain proteins (ACDP). Gene 306:37-44 (2003) doi:10.1016/s0378-1119(02)01210-6
